Pathway: IMP biosynthesis via de novo pathway
Organism: Salmonella enteritidis PT4 (strain P125109)

Class: Purine metabolism

Sub-pathway: 5-amino-1-(5-phospho-D-ribosyl)imidazole-4-carboxamide from 5-amino-1-(5-phospho-D-ribosyl)imidazole-4-carboxylate
Step 1 of 2: Phosphoribosylaminoimidazole-succinocarboxamide synthase, gene purC (SEN2466), UniProt B5R4J4, EC 6.3.2.6
  5-amino-1-(5-phospho-D-ribosyl)imidazole-4-carboxylate + L-aspartate + ATP = (2S)-2-[5-amino-1-(5-phospho-beta-D-ribosyl)imidazole-4-carboxamido]succinate + ADP + phosphate + 2 H(+) [RHEA:22628]
  Evidence for the pathway: by sequence model

Sub-pathway: 5-formamido-1-(5-phospho-D-ribosyl)imidazole-4-carboxamide from 5-amino-1-(5-phospho-D-ribosyl)imidazole-4-carboxamide (10-formyl THF route)
Step 1 of 1: Bifunctional purine biosynthesis protein PurH, gene purH (SEN3962), UniProt B5QYG1, EC 2.1.2.3, 3.5.4.10
  (6R)-10-formyltetrahydrofolate + 5-amino-1-(5-phospho-beta-D-ribosyl)imidazole-4-carboxamide = 5-formamido-1-(5-phospho-D-ribosyl)imidazole-4-carboxamide + (6S)-5,6,7,8-tetrahydrofolate [RHEA:22192]
  IMP + H2O = 5-formamido-1-(5-phospho-D-ribosyl)imidazole-4-carboxamide [RHEA:18445]
  Evidence for the pathway: by sequence model

Sub-pathway: IMP from 5-formamido-1-(5-phospho-D-ribosyl)imidazole-4-carboxamide
Step 1 of 1: Bifunctional purine biosynthesis protein PurH, gene purH (SEN3962), UniProt B5QYG1, EC 2.1.2.3, 3.5.4.10
  (6R)-10-formyltetrahydrofolate + 5-amino-1-(5-phospho-beta-D-ribosyl)imidazole-4-carboxamide = 5-formamido-1-(5-phospho-D-ribosyl)imidazole-4-carboxamide + (6S)-5,6,7,8-tetrahydrofolate [RHEA:22192]
  IMP + H2O = 5-formamido-1-(5-phospho-D-ribosyl)imidazole-4-carboxamide [RHEA:18445]
  Evidence for the pathway: by sequence model
